# Giredestrant (USAN/INN)
KEGG drug D11961

Properties:
- Formula: C27H31F5N4O
- Exact mass: 522.2418
- Mol weight: 522.55

Efficacy:
- Antineoplastic, Selective estrogen receptor degrader

Targets:
- NR3A1 (ESR1)

Pathways of the targets:
- Estrogen signaling pathway (hsa04915)
- Prolactin signaling pathway (hsa04917)
- Pathways in cancer (hsa05200)

Class:
- Hormonal agent
- DG01619  Estrogen receptor antagonist/modulator
- DG01621  Selective estrogen receptor modulator

Classification:
- Drug groups > Hormonal agent > DG01619  Estrogen receptor antagonist/modulator > DG01621  Selective estrogen receptor modulator > DG03318  Giredestrant
- Target-based classification of drugs > Nuclear receptors > Estrogen like receptors > Estrogen receptor > NR3A1 (ESR1)

Comment:
- Chemical structure group: DG03318

Cross-references:
- CAS: 1953133-47-5
- PubChem: 497620374
- PDB-CCD: ZNM[PDBj]
